CPD-17485 (cpd36068) in ModelSEED biochemistry

formula C30H56O8PR2, charge -1; SMILES *OP(=O)([O-])OC[C@@H](COC(=O)CCCCCCCCCCCCCCCCCCCCCCCCC)OC(*)=O

Synonyms: 1-26:0-2-acyl-[phosphoglycerolipid]; 1-hexacosanoyl-2-acyl-[phosphoglyceride]; a 1-hexacosanoyl-2-acyl-phosphoglycerolipid

MetaCyc CPD-17485; ChEBI 142019

Consumed in:
- O2 + 2 H+ + 2 FERROCYTOCHROME-B5 + CPD-17485 <=> 2 H2O + 2 FERRICYTOCHROME-B5 + CPD-17486 (rxn48173)
- O2 + 2 H+ + CPD-17485 + 2 Fe(II)-[cytochrome b5] <=> 2 H2O + CPD-17486 + 2 Fe(III)-[cytochrome b5] (rxn54322)